Regulated entity: MAPK3
Type: protein
Organism: Homo sapiens
Identifier: P27361
Protein name: Mitogen-activated protein kinase 3

Curated causal relations that act on it:
17beta-estradiol (small molecule) up-regulates MAPK3 (indirect).
  Evidence (PMID 11043579; Homo sapiens, breast cancer cell): Estrogen rapidly activates the mitogen-activated protein kinases, erk-1 and erk-2, via an as yet unknown mechanism.

FGF2 (Fibroblast growth factor 2) up-regulates MAPK3 (indirect).
  Evidence (PMID 20974802; Homo sapiens): We show that several proline-directed mitogen-activated protein kinases (mapks), such as p38, erk1/2, and jnk1 are sufficient and required for the phosphorylation of ppps/tp motifs of lrp6. External stimuli, which control the activity of mapks, such as phorbol esters and fibroblast growth factor 2 (fgf2) control the choice of the lrp6-ppps/tp kinase and regulate the amplitude of lrp6 phosphorylation and wnt/beta-catenin-dependent transcription.

FN1 (Fibronectin) up-regulates MAPK3 (indirect).
  Evidence (PMID 20457810; Homo sapiens): We conclude that, by interacting with fibronectin, pref-1 activates integrin downstream signaling to activate mek/erk and to inhibit adipocyte differentiation.

SHC1 (SHC-transforming protein 1) up-regulates the activity of MAPK3 (indirect).
  Evidence (PMID 17673906; Mus musculus, NIH-3T3 cell): We report that upon TGF__ stimulation, the activated TGF__ type I receptor (T_RI) recruits and directly phosphorylates ShcA proteins on tyrosine and serine. This dual phosphorylation results from an intrinsic T_RI tyrosine kinase activity that complements its well_defined serine_threonine kinase function. TGF___induced ShcA phosphorylation induces ShcA association with Grb2 and Sos, thereby initiating the well_characterised pathway linking receptor tyrosine kinases with Erk MAP kinases.

LAMTOR3 (Ragulator complex protein LAMTOR3) up-regulates MAPK3 by binding.
  Evidence (PMID 9733512; Homo sapiens): A protein called mp1 (mek partner 1) was identified that bound specifically to mek1 and erk1 and facilitated their activation. When overexpressed in cultured cells, mp1 enhanced activation of erk1 and activation of a reporter driven by the transcription factor elk-1.

WDR83 (WD repeat domain-containing protein 83) up-regulates MAPK3 by binding.
  Evidence (PMID 15118098; Homo sapiens): Morg1 specifically associates with several components of the erk pathway, including mp1, raf-1, mek, and erk, and stabilizes their assembly into an oligomeric complex.

PTPRB (Receptor-type tyrosine-protein phosphatase beta) up-regulates MAPK3 by dephosphorylation.
  Evidence (PMID 12840032; Homo sapiens): When cells are stimulated with various ligands such as growth factors, hormones, neurotransmitters, or tumor promoters, erk1/2 is activated through dualphosphorylation at the -ptepy-motif. Subsequently, p-erk1/2 translocates into the nucleus and phosphorylates elk-1, thereby acting as a transcription factor for cell proliferationthese data indicate that sa-p-erk1/2 might not only be regulated by mkp such as rvhr, but also by pp1 and ptp as well

ERK1/2 (protein family: MAPK3, MAPK1) up-regulates the activity of MAPK3 by phosphorylation at Thr207 (FLTEYVAtRWYRAPE).
  Evidence (PMID 19060905; Homo sapiens, heart): Here we show that autophosphorylation of erk1/2 on thr188 directs erk1/2 to phosphorylate nuclear targets known to cause cardiac hypertrophy.

LCK (Tyrosine-protein kinase Lck) up-regulates MAPK3 by phosphorylation at Tyr204 (HTGFLTEyVATRWYR).
  Evidence (PMID 17998336; Homo sapiens): The sh3 domain of lck modulates t-cell receptor-dependent activation of extracellular signal-regulated kinase through activation of raf-1.

MAP2K1 (Dual specificity mitogen-activated protein kinase kinase 1) up-regulates MAPK3 by phosphorylation at Tyr204 (HTGFLTEyVATRWYR), Thr202 (HDHTGFLtEYVATRW).
  Evidence (PMID 9677429; Homo sapiens; MAPK3/ERK1 is a MAPK which plays an important role in the MAPK/ERK cascade.): The mek1 proline-rich insert is required for efficient activation of the mitogen-activated protein kinases erk1 and erk2 in mammalian cells.
  Evidence (PMID 12270934; Homo sapiens): Mek1 as indicated by extensive phosphorylation of erk1 and erk2 during the initial 2 h of adipogenesis.

MAP2K1 (Dual specificity mitogen-activated protein kinase kinase 1) up-regulates the activity of MAPK3 by phosphorylation.
  Evidence (PMID 11730323; Mus musculus): Raf proteins have been shown to phosphorylate and activate MAPKKs (MAP kinase kinases) called MEKs (MAPK or ERK kinases) which in turn phosphorylate and activate MAPKs (MAP kinases) called ERKs

MAP2K2 (Dual specificity mitogen-activated protein kinase kinase 2) up-regulates MAPK3 by phosphorylation at Thr202 (HDHTGFLtEYVATRW), Tyr204 (HTGFLTEyVATRWYR).
  Evidence (PMID 1411546; Homo sapiens, brain): The primary structure of mek, a protein kinase that phosphorylates the erk gene product

MAP2K2 (Dual specificity mitogen-activated protein kinase kinase 2) up-regulates the activity of MAPK3 by phosphorylation.
  Evidence (PMID 11730323; Mus musculus): Raf proteins have been shown to phosphorylate and activate MAPKKs (MAP kinase kinases) called MEKs (MAPK or ERK kinases) which in turn phosphorylate and activate MAPKs (MAP kinases) called ERKs

MAPK3 (Mitogen-activated protein kinase 3) up-regulates the activity of MAPK3 by phosphorylation at Thr207 (FLTEYVAtRWYRAPE), Tyr204 (HTGFLTEyVATRWYR), Thr202 (HDHTGFLtEYVATRW).
  Evidence (PMID 19060905; Homo sapiens, heart): Here we show that autophosphorylation of erk1/2 on thr188 directs erk1/2 to phosphorylate nuclear targets known to cause cardiac hypertrophy.
  Evidence (PMID 1712480): Microtubule-associated protein 2 kinases, ERK1 and ERK2, undergo autophosphorylation on both tyrosine and threonine residues: implications for their mechanism of activation. 

MEK1/2 (protein family: MAP2K2, MAP2K1) up-regulates MAPK3 by phosphorylation at Thr202 (HDHTGFLtEYVATRW), Tyr204 (HTGFLTEyVATRWYR).
  Evidence (PMID 12270934; Homo sapiens): Mek1 as indicated by extensive phosphorylation of erk1 and erk2 during the initial 2 h of adipogenesis.
  Evidence (PMID 9677429; Homo sapiens; MAPK3/ERK1 is a MAPK which plays an important role in the MAPK/ERK cascade.): The mek1 proline-rich insert is required for efficient activation of the mitogen-activated protein kinases erk1 and erk2 in mammalian cells.

MEK1/2 (protein family: MAP2K2, MAP2K1) up-regulates the activity of MAPK3 by phosphorylation.
  Evidence (PMID 11730323; Mus musculus): Raf proteins have been shown to phosphorylate and activate MAPKKs (MAP kinase kinases) called MEKs (MAPK or ERK kinases) which in turn phosphorylate and activate MAPKs (MAP kinases) called ERKs

RET (Proto-oncogene tyrosine-protein kinase receptor Ret) up-regulates MAPK3 by phosphorylation at Tyr204 (HTGFLTEyVATRWYR).
  Evidence (PMID 16153436; Homo sapiens): We hypothesized that ret could directly phosphorylate fak and erk. erk 2 could be phosphorylated at y187 (y204 in erk1).

NR3C1 (Glucocorticoid receptor) down-regulates the activity of MAPK3 (indirect).
  Evidence (PMID 11742987; Mus musculus, NIH-3T3 cell): Both induction of MKP-1 expression and inhibition of its degradation are necessary for glucocorticoid-mediated inhibition of Erk-1/2 activation.

PEA15 (Astrocytic phosphoprotein PEA-15) down-regulates MAPK3 (indirect).
  Evidence (PMID 11702783; Homo sapiens): Here, we report that pea-15, a protein variably expressed in multiple cell types, blocks erk-dependent transcription and proliferation by binding erks and preventing their localization in the nucleus._ Pea-15 can redirect the biological outcome of map kinase signaling by regulating the subcellular localization of erk map kinase.

DUSP9 (Dual specificity protein phosphatase 9) down-regulates MAPK3 by binding.
  Evidence (PMID 21908610; Homo sapiens): Here we demonstrate that inactivation of both erk1/2 and p38_ by dusp9/mkp-4 is mediated by a conserved arginine-rich kinase interaction motif located within the amino-terminal non-catalytic domain of the protein.

PPP2R5C (Serine/threonine-protein phosphatase 2A 56 kDa regulatory subunit gamma isoform) down-regulates MAPK3 by binding.
  Evidence (PMID 16456541; Homo sapiens): B56-containing pp2a dephosphorylate erk and their activity is controlled by the early gene iex-1 and erk

CDC25A (M-phase inducer phosphatase 1) down-regulates MAPK3 by dephosphorylation.
  Evidence (PMID 15672448; Homo sapiens, MCF-7 cell): We found that cdc25a physically interacted with and de-phosphorylated phospho-erk both in vitro and in cell culture.

DUSP1 (Dual specificity protein phosphatase 1) down-regulates the activity of MAPK3 by dephosphorylation at Tyr204 (HTGFLTEyVATRWYR), Thr202 (HDHTGFLtEYVATRW).
  Evidence (PMID 7535768; Rattus norvegicus): We demonstrate that ERK, JNK, and p38 are activated by distinct combinations of stimuli in T cells that simulate full or partial activation through the T cell receptor. These kinases are regulated by reversible phosphorylation on Tyr and Thr, and the dual specific phosphatases PAC1 and MKP-1 previously have been implicated in the in vivo inactivation of ERK or of ERK and JNK, respectively

DUSP1 (Dual specificity protein phosphatase 1) down-regulates MAPK3 by dephosphorylation.
  Evidence (PMID 10617468; Homo sapiens): The mitogen-activated protein (map) kinase cascade is inactivated at the level of map kinase by members of the map kinase phosphatase (mkp) family, including mkp-1.

DUSP23 (Dual specificity protein phosphatase 23) down-regulates the activity of MAPK3 by dephosphorylation.
  Evidence (PMID 27281782; Homo sapiens): In particular, DUSP23 can dephosphorylate and inactivate MAPK3 ( xref ). In particular, DUSP23 can dephosphorylate and inactivate MAPK3.

DUSP3 (Dual specificity protein phosphatase 3) down-regulates the activity of MAPK3 by dephosphorylation at Tyr204 (HTGFLTEyVATRWYR).
  Evidence (PMID 10224087; Chlorocebus aethiops, COS cell): Extracellular regulated kinases (ERK) 1 and ERK2 are authentic substrates for the dual-specificity protein-tyrosine phosphatase VHR. A novel role in down-regulating the ERK pathway. Catalysis by VHR requires the native structure of ERK and is specific for tyrosine 185 of ERK2
  Evidence (PMID 12840032; Homo sapiens, dermal fibroblast): The activation of the mapk activity requires the dual phosphorylation of the ser/thr and tyr residues in the txy kinase activation motif (1113), and deactivation occurs through the action of either ser/thr protein phosphatase (14), protein-tyrosine phosphatase (ptp) (14, 15), or dual specificity phosphatases

DUSP4 (Dual specificity protein phosphatase 4) down-regulates the activity of MAPK3 by dephosphorylation at Tyr204 (HTGFLTEyVATRWYR), Thr202 (HDHTGFLtEYVATRW).
  Evidence (PMID 7535768; Rattus norvegicus): Dephosphorylation and Inactivation of ERKs ERK1 phosphorylated on either threonine (ERK1*Y204F) or tyrosine alone (ERK1*T202A) was utilized as a substrate for HVH2. Threonine 202 and tyrosine 204 in ERK1 (53) correspond to threonine 183 and tyrosine 185 in ERK2 which are the activation-phosphorylation sites by MEK(14, 15, 16). ERK1*, a kinase-deficient mutant, was phosphorylated on both threonine and tyrosine by MEK2 (Fig. 3B). ERK1*T202A, having threonine 202 substituted by an alanine, was phosphorylated only on tyrosine while ERK1*Y204F, having tyrosine 204 substituted by a phenylalanine, was phosphorylated only on threonine (Fig. 3B). GST-HVH2 dephosphorylated all three ERK1* mutants (Fig. 3A), suggesting that double phosphorylations of adjacent threonine and tyrosine were not a prerequisite for HVH2 recognition. However, HVH2 dephosphorylated ERK1* and ERK1*T202A more efficiently than ERK1*Y204F (Fig. 3A), indicating that HVH2 preferred phosphotyrosine over phosphothreonine. Interestingly, MEK also phosphorylated tyrosine residues more efficiently than threonine residues of ERK

DUSP5 (Dual specificity protein phosphatase 5) down-regulates MAPK3 by dephosphorylation.
  Evidence (PMID 10224087; Homo sapiens): Extracellular regulated kinases (erk) 1 and erk2 are authentic substrates for the dual-specificity protein-tyrosine phosphatase vhr. A novel role in down-regulating the erk pathway

DUSP6 (Dual specificity protein phosphatase 6) down-regulates MAPK3 by dephosphorylation.
  Evidence (PMID 12840032; Homo sapiens): P-erk1/2 proteins were efficiently dephosphorylated in vitro by protein phosphatases 1 and 2a (pp1/2a) and mapk phosphatase 3 (mkp3).

PP1 (protein family: PPP1CC, PPP1CA, PPP1CB) down-regulates MAPK3 by dephosphorylation.
  Evidence (PMID 12840032; Homo sapiens): P-erk1/2 proteins were efficiently dephosphorylated in vitro by protein phosphatases 1 and 2a (pp1/2a) and mapk phosphatase 3 (mkp3). the dual specificity phosphatases that specifically dephosphorylate and inactivate the p-erk1/2 are called mapk phosphatases

PPP1CA (Serine/threonine-protein phosphatase PP1-alpha catalytic subunit) down-regulates MAPK3 by dephosphorylation.
  Evidence (PMID 12840032; Homo sapiens): P-erk1/2 proteins were efficiently dephosphorylated in vitro by protein phosphatases 1 and 2a (pp1/2a) and mapk phosphatase 3 (mkp3). the dual specificity phosphatases that specifically dephosphorylate and inactivate the p-erk1/2 are called mapk phosphatases

PPP2CA (Serine/threonine-protein phosphatase 2A catalytic subunit alpha isoform) down-regulates MAPK3 by dephosphorylation at Thr202 (HDHTGFLtEYVATRW); target modified by phosphorylation:Thr202.
  Evidence (PMID 16456541; Homo sapiens): B56-containing pp2a dephosphorylate erk and their activity is controlled by the early gene iex-1 and erk
  Evidence (PMID 12840032; Homo sapiens): P-erk1/2 proteins were efficiently dephosphorylated in vitro by protein phosphatases 1 and 2a (pp1/2a) and mapk phosphatase 3 (mkp3).

PTPRJ (Receptor-type tyrosine-protein phosphatase eta) down-regulates the activity of MAPK3 by dephosphorylation at Tyr204 (HTGFLTEyVATRWYR).
  Evidence (PMID 19494114; in vitro): Tumor suppressor density-enhanced phosphatase-1 (DEP-1) inhibits the RAS pathway by direct dephosphorylation of ERK1/2 kinases Pulldown and in vitro dephosphorylation assays confirmed our prediction and demonstrated an overall specificity of DEP-1 in targeting the phosphorylated tyrosine 204 of ERK1/2.

PTPRJ (Receptor-type tyrosine-protein phosphatase eta) down-regulates MAPK3 by dephosphorylation.
  Evidence (PMID 12771128; Homo sapiens): A dominant-negative mutant of high cell densityenhanced ptp 1 (dep-1)//cd148 as well as reduction of its expression by rna interference partially restore vegfr-2 phosphorylation and map kinase activation.